Reaction: Delphinidin 3,5,3'-triglucoside (MNXM1370314) = Gentiodelphin (MNXM1371969)
Not balanced or not checked.
Compounds:
- Delphinidin 3,5,3'-triglucoside (MNXM1370314; seedM:cpd15030), C33H40O22, charge 0, SMILES O=C1C=C2OC(C3=CC(O)=C(O)C(O[C@@H]4O[C@H](CO)[C@@H](O)[C@H](O)[C@H]4O)=C3)=C(O[C@@H]3O[C@H](CO)[C@@H](O)[C@H](O)[C@H]3O)C=C2C(O[C@@H]2O[C@H](CO)[C@@H](O)[C@H](O)[C@H]2O)=C1
- Gentiodelphin (MNXM1371969; seedM:cpd05548), C51H52O28, charge 0, SMILES O=C1C=C2OC(C3=CC(O)=C(O)C(O[C@@H]4O[C@H](COC(=O)/C=C/C5=CC=C(O)C(O)=C5)[C@@H](O)[C@H](O)[C@H]4O)=C3)=C(O[C@@H]3O[C@H](CO)[C@@H](O)[C@H](O)[C@H]3O)C=C2C(O[C@@H]2O[C@H](COC(=O)/C=C/C3=CC=C(O)C(O)=C3)[C@@H](O)[C@H](O)[C@H]2O)=C1

The same reaction in each source database:
- ModelSEED: Delphinidin 3,5,3'-triglucoside = Gentiodelphin

Names: R07925

Source identifiers: ModelSEED rxn07715
MetaNetX MNXR196076
